# 12oxoLeukotrieneB4 (made or released through PTGR1)
Organism: Homo sapiens

Receptors in cell-cell communication lists:
- LTB4R (Leukotriene B4 receptor 1): listed by CellPhoneDB v5; Signaling by Lipoxin/Leukotriene; ligand-receptor
- LTB4R2 (Leukotriene B4 receptor 2): listed by CellPhoneDB v5; Signaling by Lipoxin/Leukotriene; ligand-receptor